Curated chemical-gene interactions, Comparative Toxicogenomics Database
Organism: Oryctolagus cuniculus

The compound binds to protein:
- CYP2E1 (PMID 15815077)

Interactions in context:
- CYP2E1 protein affects the metabolism of the compound (PMID 15815077)

Compound: N-methyl-N-nitrosoaniline (MeSH C014102)
